MNXR187947: reaction in the MetaNetX namespace

Reaction: Bacteriochlorophyllide-d + 2 S-adenosyl-L-methionine + H2O = Bacteriochlorophyllide-f + 2 5'-deoxyadenosine + 2 H(+) + 2 L-methionine
Mass and charge balanced.
Compounds:
- Bacteriochlorophyllide-d (MNXM1101147; seedM:cpd37079), C33H31MgN4O4*3, charge -1, SMILES [*]CC1=C2C=C3C(CC([*])[*])=C(C)C4=CC5=C(C(C)O)C(C)=C6C=C7[C@@H](C)[C@H](CCC(=O)[O-])C8=C9CC(=O)C1=C9N2[Mg](N65)(N78)~N43
- S-adenosyl-L-methionine (MNXM1363767; chebi:59789), C15H23N6O5S, charge 1, SMILES C[S+](CC[C@H]([NH3+])C(=O)[O-])C[C@H]1O[C@@H](N2C=NC3=C2N=CN=C3N)[C@H](O)[C@@H]1O
- H2O (WATER; mnx:WATER), H2O, charge 0, SMILES [H]O[H]
- Bacteriochlorophyllide-f (MNXM1101149; seedM:cpd37092), C33H29MgN4O5*3, charge -1, SMILES [*]CC1=C2C=C3C(CC([*])[*])=C(C=O)C4=CC5=C(C(C)O)C(C)=C6C=C7[C@@H](C)[C@H](CCC(=O)[O-])C8=C9CC(=O)C1=C9N2[Mg](N65)(N78)~N43
- 5'-deoxyadenosine (MNXM1103313; chebi:17319), C10H13N5O3, charge 0, SMILES C[C@H]1O[C@@H](N2C=NC3=C2N=CN=C3N)[C@H](O)[C@@H]1O
- H(+) (MNXM1; mnx:PROTON), H, charge 1, SMILES [H+]
- L-methionine (MNXM738804; chebi:57844), C5H11NO2S, charge 0, SMILES CSCC[C@H]([NH3+])C(=O)[O-]

The same reaction in each source database:
- ModelSEED rxn48350: H2O + 2 S-Adenosyl-L-methionine + Bacteriochlorophyllide-d = 2 L-Methionine + 2 H+ + 2 5'-Deoxyadenosine + Bacteriochlorophyllide-f
